hsa-miR-648
Homo sapiens, miRTarBase

Content: experimentally tested microRNA to target interactions; genes are those of the organism named

Repressed targets with strong evidence (2):
- MGMT (O-6-methylguanine-DNA methyltransferase): Luciferase reporter assay; PMID 23340988
- EDN1 (endothelin 1): qRT-PCR, Luciferase reporter assa, Northern blot, Western blot; PMID 25403488

Weak evidence from HITS-CLIP, PMID 21572407 (2):
- NCK2 (NCK adaptor protein 2)
- RAB3C (RAB3C, member RAS oncogene family)

Weak evidence from HITS-CLIP, PMID 23313552 (3):
ZFP91, MGRN1, DHODH

Weak evidence from HITS-CLIP, PMID 23824327 (1):
- HIF1AN (hypoxia inducible factor 1 subunit alpha inhibitor)

Weak evidence from HITS-CLIP, PMID 24906430 (1):
KATNAL1

Weak evidence from HITS-CLIP, PMID 27418678 (2):
- SCYL3 (SCY1 like pseudokinase 3)
- XRRA1 (X-ray radiation resistance associated 1)

Weak evidence from PAR-CLIP, PMID 20371350 (7):
ZNF264, TBC1D13, ZNF529, TNIP2, ZNF138, CCNG1, HMGB1

Weak evidence from PAR-CLIP, PMID 21572407 (13):
- TBX4 (T-box transcription factor 4)
- EVI5L (ecotropic viral integration site 5 like)
- HBP1 (HMG-box transcription factor 1)
- LUZP1 (leucine zipper protein 1)
- TNPO1 (transportin 1)
- TOR1AIP2 (torsin 1A interacting protein 2)
- TRIAP1 (TP53 regulated inhibitor of apoptosis 1)
- CEP350 (centrosomal protein 350)
- ACP1 (acid phosphatase 1)
- GNL3L (G protein nucleolar 3 like)
- CALM1 (calmodulin 1)
- CASZ1 (castor zinc finger 1)
- RAB1A (RAB1A, member RAS oncogene family)

Weak evidence from PAR-CLIP, PMID 22012620 (5):
GJA1, EXOC8, PSAPL1, RIC8A, MALT1

Weak evidence from PAR-CLIP, PMID 22100165 (5):
TRDMT1 ARL15 PAK2 CHRNA6 PRSS12

Weak evidence from PAR-CLIP, PMID 22291592 (1):
AKR1B10

Weak evidence from PAR-CLIP, PMID 23446348 (7):
- HMGA2 (high mobility group AT-hook 2)
- MON1B (MON1 vesicular trafficking associated B)
- MSANTD4 (Myb/SANT DNA binding domain containing 4 with coiled-coils)
- TLE3 (TLE family member 3, transcriptional corepressor)
- VAPB (VAMP associated protein B and C)
- YWHAH (tyrosine 3-monooxygenase/tryptophan 5-monooxygenase activation protein eta)
- ZNF460 (zinc finger protein 460)

Weak evidence from PAR-CLIP, PMID 23592263 (19):
ARL5B, C1orf226, COPA, DYRK3, FBLIM1, IMPDH1P11, MBD6, MPRIP, QDPR, RAD21, RPS19, SFMBT2, SGK1, SMG1, THBS1, TMED7, UCK2, WDR45B, ZDHHC6

Weak evidence from PAR-CLIP, PMID 24398324 (2):
PHLDA3 S100A11

Weak evidence from PAR-CLIP, PMID 26701625 (3):
- SEC16A (SEC16 homolog A, endoplasmic reticulum export factor)
- PHLDA1 (pleckstrin homology like domain family A member 1)
- ZNF584 (zinc finger protein 584)

Weak evidence from PAR-CLIP, PMID 27292025 (1):
EIF5AL1
